# FGFR4
Type: protein
Organism: Homo sapiens
Identifier: P22455
Protein name: Fibroblast growth factor receptor 4

Curated causal relations that act on it:
FGF1 (Fibroblast growth factor 1) up-regulates FGFR4 by binding.
  Evidence (PMID 1385111; Homo sapiens): Our results establish an fgf binding profile for fgfr-4 with afgf having the highest affinity, followed by k-fgf/hst-1 and bfgf. In addition, fgf-6 was found to bind to fgfr-4 in ligand competition experiments. Ligands binding to fgfr-4 induced receptor autophosphorylation and phosphorylation of a set of cellular polypeptides.

FGF2 (Fibroblast growth factor 2) up-regulates FGFR4 by binding.
  Evidence (PMID 1385111; Homo sapiens): Our results establish an fgf binding profile for fgfr-4 with afgf having the highest affinity, followed by k-fgf/hst-1 and bfgf. In addition, fgf-6 was found to bind to fgfr-4 in ligand competition experiments. Ligands binding to fgfr-4 induced receptor autophosphorylation and phosphorylation of a set of cellular polypeptides.

FGF4 (Fibroblast growth factor 4) up-regulates FGFR4 by binding.
  Evidence (PMID 1385111; Homo sapiens): Our results establish an fgf binding profile for fgfr-4 with afgf having the highest affinity, followed by k-fgf/hst-1 and bfgf. In addition, fgf-6 was found to bind to fgfr-4 in ligand competition experiments. Ligands binding to fgfr-4 induced receptor autophosphorylation and phosphorylation of a set of cellular polypeptides.

FGF6 (Fibroblast growth factor 6) up-regulates FGFR4 by binding.
  Evidence (PMID 1385111; Homo sapiens): Our results establish an fgf binding profile for fgfr-4 with afgf having the highest affinity, followed by k-fgf/hst-1 and bfgf. In addition, fgf-6 was found to bind to fgfr-4 in ligand competition experiments. Ligands binding to fgfr-4 induced receptor autophosphorylation and phosphorylation of a set of cellular polypeptides.

SDC4 (Syndecan-4) up-regulates the activity of FGFR4 by binding.
  Evidence (PMID 23970415; Homo sapiens): Syndecan-4, a ubiquitous cell surface proteoglycan, mediates numerous cellular processes through signaling pathways that affect cellular proliferation, migration, mechanotransduction and endocytosis. These effects are achieved through syndecan-4 functioning as both a co-receptor for the fibroblast growth factor receptors (FGFR1-FGFR4) and its ability to independently activate signaling pathways upon ligand binding. As an FGFR co-receptor, syndecan-4 strengthens the duration and intensity of downstream signaling upon ligand binding

FGFR4 (Fibroblast growth factor receptor 4) up-regulates FGFR4 by phosphorylation at Tyr642 (RGVHHIDyYKKTSNG), Tyr643 (GVHHIDYyKKTSNGR).
  Evidence (PMID 18670643; Homo sapiens, prostate gland cancer cell): Binding of fgf to fgf receptors leads to receptor dimerization and subsequent tyrosine autophosphorylation and phosphorylation of target substrates. Autophosphorylation on tyrosine is considered to have at least two functions. One such function is the stimulation of the intrinsic protein tyrosine kinase activity by an allosteric mechanismthis antibody specifically recognizes tyr642/643 in fgfr-4.

FGFR4 (Fibroblast growth factor receptor 4) up-regulates the activity of FGFR4 by phosphorylation at Tyr754 (LLAVSEEyLDLRLTF).
  Evidence (PMID 8576110; in vitro): Analysis of the major autophosphorylation site Y754F mutant of FGFR-4 showed that binding of p85 and its serine phosphorylation were independent of receptor autophosphorylation at this site.

PAX3 (Paired box protein Pax-3) increases the expression of FGFR4 by transcriptional regulation.
  Evidence (PMID 25211658; Homo sapiens): FGFR4 is a transcriptional target of PAX3 and the PAX3-FOXO1 fusion protein found in ARMS.

PAX3-FOXO1 (fusion protein) increases the expression of FGFR4 by transcriptional regulation.
  Evidence (PMID 25211658; Homo sapiens): Several deregulated signalling pathways enhance cell growth by modulating cell-cycle regulatory factors in RMS. The most frequently affected signalling pathways include the insulin-like growth factor (IGF), fibroblast growth factor (FGF), hepatocyte growth factor, and platelet-derived growth factor. In ARMS, PAX-FOXO1 activates these pathways by transcriptional activation of receptor genes including IGFR1, FGFR4, MET (c-Met), and PDGFRA.

PAX7-FOXO1 (fusion protein) increases the expression of FGFR4 by transcriptional regulation (indirect).
  Evidence (PMID 25211658; Homo sapiens): Several deregulated signalling pathways enhance cell growth by modulating cell-cycle regulatory factors in RMS. The most frequently affected signalling pathways include the insulin-like growth factor (IGF), fibroblast growth factor (FGF), hepatocyte growth factor, and platelet-derived growth factor. In ARMS, PAX-FOXO1 activates these pathways by transcriptional activation of receptor genes including IGFR1, FGFR4, MET (c-Met), and PDGFRA.

BGJ-398 (chemical) down-regulates FGFR4 by chemical inhibition.
  Evidence (Other; Homo sapiens; Selleck)

nintedanib (chemical) down-regulates the activity of FGFR4 by chemical inhibition.
  Evidence (PMID 18559524; in vitro): In this report, we describe the preclinical profile of BIBF 1120, a combined VEGFR, FGFR, and PDGFR inhibitor currently entering phase III clinical studies in non–small cell lung carcinoma and other cancers.

ponatinib (chemical) down-regulates the activity of FGFR4 by chemical inhibition.
  Evidence (PMID 23468082; Homo sapiens): Ponatinib is an oral multitargeted kinase inhibitor that potently inhibits all 4 members of the FGFR family.